Adenosylcobalamin biosynthesis in Polaromonas sp. (strain JS666 / ATCC BAA-500)

Class: Cofactor biosynthesis

Member: Cobyric acid synthase, gene cobQ (Bpro_2760), UniProt Q129W6
  Function: Catalyzes amidations at positions B, D, E, and G on adenosylcobyrinic A,C-diamide. NH(2) groups are provided by glutamine, and one molecule of ATP is hydrogenolyzed for each amidation.
  Evidence for the pathway: by sequence model

Sub-pathway: cob(II)yrinate a,c-diamide from sirohydrochlorin (anaerobic route)
Step 6 of 10: Cobalt-precorrin-5B C(1)-methyltransferase, gene cbiD (Bpro_2776), UniProt Q129V0, EC 2.1.1.195
  Co-precorrin-5B + S-adenosyl-L-methionine = Co-precorrin-6A + S-adenosyl-L-homocysteine [RHEA:26285]
  Function: Catalyzes the methylation of C-1 in cobalt-precorrin-5B to form cobalt-precorrin-6A.
  Evidence for the pathway: by sequence model

Sub-pathway: adenosylcobalamin from cob(II)yrinate a,c-diamide
Step 7 of 7: Adenosylcobinamide-GDP ribazoletransferase, gene cobS (Bpro_0740), UniProt Q12FJ6, EC 2.7.8.26
  alpha-ribazole + adenosylcob(III)inamide-GDP = adenosylcob(III)alamin + GMP + H(+) [RHEA:16049]
  alpha-ribazole 5'-phosphate + adenosylcob(III)inamide-GDP = adenosylcob(III)alamin 5'-phosphate + GMP + H(+) [RHEA:23560]
  Cofactors: Mg(2+)
  Location: Cell inner membrane; Multi-pass membrane protein
  Evidence for the pathway: by sequence model
